Organism: Bacillus licheniformis (strain ATCC 14580 / DSM 13 / JCM 2505 / CCUG 7422 / NBRC 12200 / NCIMB 9375 / NCTC 10341 / NRRL NRS-1264 / Gibson 46)

Sub-pathway: S-adenosyl-L-methionine from L-methionine
Step 1 of 1: S-adenosylmethionine synthase, gene metK (BLi03196), UniProt Q65FV8, EC 2.5.1.6
  L-methionine + ATP + H2O = S-adenosyl-L-methionine + phosphate + diphosphate [RHEA:21080]
  Cofactors: Mg(2+), K(+)
  Location: Cytoplasm
  Evidence for the pathway: by sequence model

Pathway: S-adenosyl-L-methionine biosynthesis (amino-acid biosynthesis) in Bacillus licheniformis (strain ATCC 14580 / DSM 13 / JCM 2505 / CCUG 7422 / NBRC 12200 / NCIMB 9375 / NCTC 10341 / NRRL NRS-1264 / Gibson 46).
